ZNF248: pathway-derived functional interactions
Reactome functional interaction network. Organism: Homo sapiens.

- ZNF248 is acted on by [expression control] NRF1.